Pathway figure: Anti-Tumoral Effect of Chemerin on Ovarian Cancer Cell Lines Mediated by Activation of Interferon Alpha Response
Paper: Anti-Tumoral Effect of Chemerin on Ovarian Cancer Cell Lines Mediated by Activation of Interferon Alpha Response. Meike Schmitt, et al. Cancers (Basel). 2022 Sep;14(17):4108. PMC9454566, F8
Text mining of the figure suggests these Homo sapiens genes: BST2, EPSTI1, IRF9, SAMD9, CGAS, OAS1, IFIT1, OAS3, USP12, CLASP2, CAT, PTK2
Text mining of the figure suggests these Mus musculus genes: Bst2, Epsti1, Irf9, Cgas, Ifit1, Oas3, Usp12, Clasp2, Cat, Ptk2

Caption: Pathway analysis of key genes being up- or down-regulated on the transcript level upon 48 h of chemerin (huChem-157) treatment in OVCAR-3 cells as assessed by Affymetrix Clariom S human microarrays. Most of the up-regulated genes (red) are IFNα-response genes, with IRF9 as the key mediator of IFNα-induced gene regulation (as part of the ISGF3 complex, not shown). The observed regulation pattern is predicted to lead to growth inhibition of tumor cells (Ingenuity pathway analysis (IPA) software, Qiagen) (see discussion section). Broken arrows indicate transcriptional activation, other arrows protein interaction. The color intensity represents the measured grade of mRNA up- (red) or down-regulation (green).
